1-(9Z,12Z-octadecadienoyl)-glycerol (cpd40602) in ModelSEED biochemistry

formula C21H38O4, charge 0; SMILES CCCCC/C=C\C/C=C\CCCCCCCC(=O)OCC(O)CO; InChIKey WECGLUPZRHILCT-HZJYTTRNSA-N

Synonyms: 1-Linoleoylglycerol; 1-Linoleylglycerol; 1-monolinolein; 2,3-Dihydroxypropyl linoleate; 2,3-dihydroxypropyl (9Z,12Z)-octadeca-9,12-dienoate; Glycerol 1-monolinolate; alpha-Glyceryl linoleate; monolinolein

ChEBI 75568

Consumed in:
- Oleoyl-CoA + 1-(9Z,12Z-octadecadienoyl)-glycerol <=> CoA + 1-(9Z,12Z-octadecadienoyl)-2-(9Z-octadecenoyl)-glycerol (rxn50763)
- H2O + 1-(9Z,12Z-octadecadienoyl)-glycerol => H+ + Glycerol + Linoleate (rxn52620)